Candidate Homo sapiens genes, from OCR of the figure and alias matching: HBEGF, EGFR, SRC
Candidate Mus musculus genes, from OCR of the figure and alias matching: Paf, Hbegf, Egfr, Src

Caption: Proposed model of the mechanisms involved in PAF-mediated EGFR transactivation in SKOV-3 ovarian cancer cells. In response to PAF, activated PAFR triggers the EGFR/ERK transactivation pathway via PLCβ, intracellular Ca2+, Src and the ADAM-mediated release of EGFR ligand HB-EGF. PAF also triggers the PKC pathway to couple to ERK phosphorylation.
Paper: Transactivation of epidermal growth factor receptor through platelet-activating factor/receptor in ovarian cancer cells. Yi Yu, et al. J Exp Clin Cancer Res. 2014;33(1):85. PMC4189590, F7
Pathway figure: Proposed model of the mechanisms involved in PAF-mediated EGFR transactivation in SKOV-3 ovarian cancer cells
